Pathway figure: Steroid hormones in phosphate and calcium metabolism (A) Phosphate transport in the proximal renal tubule
Paper: Steroid hormones and nephrolithiasis: regulation of urine components metabolism and inflammation. Xinrong Zhang, et al. Biol Sex Differ. 2026;17(NA). PMC12930716, F3

Caption: Role of steroid hormones in phosphate and calcium metabolism (A) Phosphate transport in the proximal renal tubule. Estrogen (red arrow) reduces NaPi-IIa transport, inhibiting phosphate excretion. (B) Calcium transport in the distal convoluted tubule and collecting duct. Estrogen (red arrow) enhances transport via the TPRV5-Calbindin-PMCA/NCX1 pathway, increasing calcium reabsorption and preventing hypercalciuria. Androgen (blue arrow) has the opposite effect, which role in PMCA remains uncertain. NaPi-IIa, sodium- dependent phosphate transport protein IIa; NaPi-IIc, sodium- dependent phosphate transport protein IIc; TRPV5, transient receptor potential vanilloid channel 5; PMCA, plasma membrane calcium-ATPase; NCX1, sodium-calcium exchanger 1
